Category: BRADYKININ
Organism: Homo sapiens
Source: CellChatDB complex, pathway

Members (3):
1. BDKRB1, BDKRB2, KNG1